Reaction: Glycine + SHMT <-> Enzyme-ligand complex (SABIO-RK)

Arabidopsis thaliana: glycine hydroxymethyltransferase (EC 2.1.2.1), SHM4 (O23254). Source: Structural basis of methotrexate and pemetrexed action on serine hydroxymethyltransferases revealed using plant models (PMID 31873125).
  - Glycine + SHMT => Enzyme-ligand complex; tissue leaf; concentration(Glycine) 0 to 0.01 M, Kd(Glycine) 0.0009111 ± 0.0002103 M, concentration(SHMT) 5e-06 M
Arabidopsis thaliana: glycine hydroxymethyltransferase (EC 2.1.2.1), SHM2 (Q94C74). Source: Structural basis of methotrexate and pemetrexed action on serine hydroxymethyltransferases revealed using plant models (PMID 31873125).
  - Glycine + SHMT => Enzyme-ligand complex; tissue leaf; Kd(Glycine) 0.000828 ± 8.428e-05 M, concentration(Glycine) 0 to 0.01 M, concentration(SHMT) 5e-06 M